MNXR169296: aminoglycoside 2''-phosphotransferase

Reaction: GDP + H(+) + a gentamycin 2''-phosphate = GTP + a gentamycin
Mass and charge balanced.
EC numbers: 2.7.1.190 (aminoglycoside 2''-phosphotransferase)

The same reaction in each source database:
- Rhea 48872: a gentamycin + GTP = a gentamycin 2''-phosphate + GDP + H(+)
- ModelSEED rxn44137: GTP + Gentamycins = GDP + H+ + Gentamicin-2-prime-prime-phosphate
